glucosyl-dolichyl phosphate glucuronosyltransferase
EC 2.4.1.356
Class: Transferases > Glycosyltransferases > Hexosyltransferases
Systematic name: UDP-alpha-D-glucuronate:dolichyl phosphate glucuronosyltransferase (configuration-inverting)
Also called: aglG (gene name)

## Reaction
- UDP-alpha-D-glucuronate + an archaeal dolichyl alpha-D-glucosyl phosphate = UDP + an archaeal dolichyl beta-D-glucuronosyl-(1->4)-alpha-D-glucosyl phosphate

## Reactions in KEGG
- UDP-glucuronate + Archaeal dolichyl alpha-D-glucosyl phosphate <=> UDP + Archaeal dolichyl beta-D-glucuronosyl-(1->4)-alpha-D-glucosyl phosphate (R12100)

## Substrates
- UDP-alpha-D-glucuronate; archaeal dolichyl alpha-D-glucosyl phosphate

## Products
- UDP; archaeal dolichyl beta-D-glucuronosyl-(1->4)-alpha-D-glucosyl phosphate

## Comment
- The enzyme, characterized from the halophilic archaeon Haloferax volcanii, participates in the protein N-glycosylation pathway. Dolichol used by archaea is different from that used by eukaryotes. It is much shorter (C55-C60) and is alpha,omega-saturated. However, in vitro the enzyme was also able to act on a substrate with an unsaturated end.

## Orthologs
- glucosyl-dolichyl phosphate glucuronosyltransferase (aglG, K22844)

## History
- EC 2.4.1.356 created 2018

## References
- Yurist-Doutsch S et al. AglF, aglG and aglI, novel members of a gene island involved in the N-glycosylation of the Haloferax volcanii S-layer glycoprotein. Mol Microbiol 69:1234-45 (2008) PMID:18631242
- Elharar Y et al. Assembling Glycan-Charged Dolichol Phosphates: Chemoenzymatic Synthesis of a Haloferax volcanii N-Glycosylation Pathway Intermediate. Bioconjug Chem 28:2461-2470 (2017) PMID:28809486
